Organism: Mus musculus
Source: CellChatDB v2

Ligand -> receptor pairs (+ joins subunits):
1. Ibsp -> Itgav+Itgb3 (ecm-receptor; KEGG: mmu04512)
2. Ibsp -> Itgav+Itgb5 (ecm-receptor; KEGG: mmu04512)

Ligand-side genes: Ibsp (Integrin-binding sialoprotein)
Receptor genes: Itgav (Integrin alpha-V); Itgb3 (Integrin beta-3); Itgb5 (Integrin beta-5)

Signalling family: BSP signalling